MNXR110132: 9alpha-copalyl-diphosphate lyase (decyclizing)

Reaction: 9alpha-copalyl diphosphate (MNXM719) = (2E,6E,10E)-geranylgeranyl diphosphate (MNXM728266)
Mass and charge balanced.
EC numbers: 5.5.1.14 (syn-copalyl-diphosphate synthase)

The same reaction in each source database:
- KEGG R06312 (9alpha-copalyl-diphosphate lyase (decyclizing)): Geranylgeranyl diphosphate <=> 9alpha-Copalyl diphosphate
- MetaCyc RXN-8528: geranylgeranyl diphosphate => 9alpha-copalyl diphosphate
- Rhea 25524: (2E,6E,10E)-geranylgeranyl diphosphate = 9alpha-copalyl diphosphate
- ModelSEED rxn04185 (9alpha-Copalyl-diphosphate lyase (decyclizing); 9alpha-copalyl-diphosphate lyase (decyclizing); OsCPSsyn; OsCyc1; R06312; syn-CPP synthase; syn-copalyl diphosphate synthase; syn-copalyl-diphosphate synthase): Geranylgeranyl diphosphate = syn-Copalyl diphosphate
